Reaction: diphosphate (MNXM11) + AMP (MNXM728294) + Long-Chain-Acyl-ACPs (MNXM730373) = ATP (MNXM3) + a long-chain fatty acid (MNXM726854) + ACP (MNXM740696)
Not balanced or not checked.
Compounds:
- diphosphate (MNXM11; chebi:33019), HO7P2, charge -3, SMILES [H]OP(=O)([O-])OP(=O)([O-])[O-]
- AMP (MNXM728294; chebi:456215), C10H12N5O7P, charge -2, SMILES NC1=NC=NC2=C1N=CN2[C@@H]1O[C@H](COP(=O)([O-])[O-])[C@@H](O)[C@H]1O
- Long-Chain-Acyl-ACPs (MNXM730373; seedM:cpd27419), C27H49N3O9PS*3, charge 0, SMILES [*]CCCCCCCCCCCCC(=O)SCCNC(=O)CCNC(=O)[C@H](O)C(C)(C)COP(=O)([O-])OC[C@H]([NH2+][*])C([*])=O
- ATP (MNXM3; chebi:30616), C10H12N5O13P3, charge -4, SMILES NC1=NC=NC2=C1N=CN2[C@@H]1O[C@H](COP(=O)([O-])OP(=O)([O-])OP(=O)([O-])[O-])[C@@H](O)[C@H]1O
- a long-chain fatty acid (MNXM726854; metacycM:Long-Chain-Fatty-Acids), C13H24O2*, charge -1, SMILES [*]CCCCCCCCCCCCC(=O)[O-]
- ACP (MNXM740696; seedM:cpd11493)

The same reaction in each source database:
- ModelSEED: ATP + ACP + Long-Chain-Fatty-Acids = PPi + AMP + Long-Chain-Acyl-ACPs

Names: acyl-acyl carrier protein synthetase; ACYLACPSYNTH-RXN.c; acyl-ACP synthetase; acyl-[acyl carrier protein] synthetase; acyl-[acyl-carrier-protein] synthetase; acyl-[acyl-carrier-protein]synthetase; long-chain-fatty-acid-[acyl-carrier-protein] ligase; long-chain-fatty-acid:[acyl-carrier protein] ligase (AMP-forming); long-chain-fatty-acid:[acyl-carrier-protein] ligase (AMP-forming); stearoyl-ACP synthetase; long-chain-fatty-acid--[acyl-carrier-protein] ligase
EC numbers: 6.2.1.20 (long-chain-fatty-acid--[acyl-carrier-protein] ligase)
Source identifiers: ModelSEED rxn19053
MetaNetX MNXR175254
